PZF1 (SGD:S000006390)
Organism: Saccharomyces cerevisiae S288C
Type: Gene Ontology causal activity model

Annotated activities:
- PZF1 has RNA polymerase III type 1 promoter sequence-specific DNA binding [direct assay: PMID 2642897]
- PZF1 acts in 5S class rRNA transcription by RNA polymerase III [direct assay: PMID 2642897]
- PZF1 has obsolete RNA polymerase II sequence-specific DNA-binding transcription factor recruiting activity [direct assay: PMID 8496187]
- PZF1 has zinc ion binding [automatically integrated combinatorial: PMID 30358795]
Other statements:
- PZF1 (located in nucleus) [curator inference: PMID 2642897]